Pathway figure: TGFB1 signaling pathway in vector arthropods
Paper: The effects of ingested mammalian blood factors on vector arthropod immunity and physiology. Nazzy Pakpour, et al. Microbes Infect. ;15(3):243-254. PMC3602389, F2
Text mining of the figure suggests these Mus musculus genes: Smad5, Smad1, Smad2, Smad3, ras, Smad4, sno, Ski

Caption: Model of TGF-β1 signaling pathway in vector arthropods.
